Enzyme: deaminated glutathione amidase
EC 3.5.1.128
Class: Hydrolases > Acting on carbon-nitrogen bonds, other than peptide bonds > In linear amides
Systematic name: N-(4-oxoglutaryl)-L-cysteinylglycine amidohydrolase
Also called: dGSH deaminase; NIT1 (gene name)

Reaction:
N-(4-oxoglutaryl)-L-cysteinylglycine + H2O = 2-oxoglutarate + L-cysteinylglycine

Reactions in KEGG:
N-(4-Oxoglutaryl)-L-cysteinylglycine + H2O <=> 2-Oxoglutarate + Cys-Gly (R12024)

Substrates:
N-(4-oxoglutaryl)-L-cysteinylglycine; H2O

Products:
2-oxoglutarate; L-cysteinylglycine

Comment:
The enzyme, present in animals, fungi and bacteria, is involved in clearing cells of the toxic compound deaminated glutathione, which can be produced as an unwanted side product by several transaminases.

Orthologs:
deaminated glutathione amidase (NIT1, ybeM, K11206): human NIT1; budding yeast NIT2; Arabidopsis AT4G08790

History:
EC 3.5.1.128 created 2018

References:
Peracchi A et al. Nit1 is a metabolite repair enzyme that hydrolyzes deaminated glutathione. Proc Natl Acad Sci U S A 114:E3233-E3242 (2017) PMID:28373563
